Selenocysteinyl-tRNA(Sec) biosynthesis in Salmonella schwarzengrund (strain CVM19633)

Class: Aminoacyl-tRNA biosynthesis

Sub-pathway: L-seryl-tRNA(Sec) from L-serine and tRNA(Sec)
Step 1 of 1: Serine--tRNA ligase, gene serS (SeSA_A1077), UniProt B4TRS5, EC 6.1.1.11
  tRNA(Ser) + L-serine + ATP = L-seryl-tRNA(Ser) + AMP + diphosphate + H(+) [RHEA:12292]
  tRNA(Sec) + L-serine + ATP = L-seryl-tRNA(Sec) + AMP + diphosphate + H(+) [RHEA:42580]
  Location: Cytoplasm
  Function: Catalyzes the attachment of serine to tRNA(Ser). Is also able to aminoacylate tRNA(Sec) with serine, to form the misacylated tRNA L-seryl-tRNA(Sec), which will be further converted into selenocysteinyl-tRNA(Sec).
  Evidence for the pathway: by sequence model

Sub-pathway: selenocysteinyl-tRNA(Sec) from L-seryl-tRNA(Sec) (bacterial route)
Step 1 of 1: L-seryl-tRNA(Sec) selenium transferase, gene selA (SeSA_A3883), UniProt B4TZT5, EC 2.9.1.1
  L-seryl-tRNA(Sec) + selenophosphate + H(+) = L-selenocysteinyl-tRNA(Sec) + phosphate [RHEA:22728]
  Cofactors: pyridoxal 5'-phosphate
  Location: Cytoplasm
  Evidence for the pathway: by sequence model
